MNXR104818: Thymidine transport in via proton symport

Reaction: PMF [side 1] + thymidine [side 1] = PMF [side 2] + thymidine [side 2]
Mass and charge balanced. Transport between compartments.

The same reaction in each source database:
- BiGG THMDt2 (Thymidine transport in via proton symport): H+ [cytosol] + Thymidine C10H14N2O5 [cytosol] = H+ [extracellular] + Thymidine C10H14N2O5 [extracellular]
- BiGG THMDt2pp (Thymidine transport in via proton symport (periplasm)): H+ [cytosol] + Thymidine C10H14N2O5 [cytosol] = H+ [periplasm] + Thymidine C10H14N2O5 [periplasm]
- MetaCyc TRANS-RXN-108H (thymidine:proton symport): H+ [outside] + thymidine [outside] => H+ [inside] + thymidine [inside]
- Rhea 29955: thymidine(in) + H(+)(in) = thymidine(out) + H(+)(out)
- ModelSEED rxn05200 (Transport of thymidine, extracellular; TRANS-RXN-108H.cp; Thymidine ion-coupled transport; Transport of thymidine; U179; thymidine transport in via proton symport; thymidine transport in via proton symport, reversible; thymidine:proton symport; thymidinetransportinviaprotonsymport): H+ [outside] + Thymidine [outside] = H+ [inside] + Thymidine [inside]
- ModelSEED rxn09298 (TRANS-RXN-108H.cp; Thymidine ion-coupled transport; Transport of thymidine; thymidine transport in via proton symport; thymidine transport in via proton symport, reversible; thymidine:proton symport; thymidinetransportinviaprotonsymport): H+ [outside] + Thymidine [outside] = H+ [inside] + Thymidine [inside]
- VMH THMDt2r: h [extracellular] + Thymidine [extracellular] => h [cytosol] + Thymidine [cytosol]
- VMH THMDt2rpp: h [periplasm] + Thymidine [periplasm] => h [cytosol] + Thymidine [cytosol]
